Organism: Homo sapiens
Source: DisGeNet, disease

Members (3):
1. AQP2, AVPR2, PRKCA

Category: Nephrogenic Diabetes Insipidus